Ortholog: pre-mRNA-splicing factor CWC26
KEGG ortholog K13106
Symbol: BUD13, CWC26

[Pathways]
Spliceosome (map03040)

[Diseases]
Achalasia-progeroid syndrome (H02912)

[Functional classification]
KEGG Orthology (KO) > Brite Hierarchies > Protein families: genetic information processing > Spliceosome
Spliceosome > Complex B > Other components > RES complex
Spliceosome > Complex C > Other components > RES complex

[Genes in model organisms]
Homo sapiens (human): BUD13
Mus musculus (house mouse): Bud13
Drosophila melanogaster (fruit fly): CG13625
Caenorhabditis elegans (nematode): bud-13
Saccharomyces cerevisiae (budding yeast): BUD13
Arabidopsis thaliana (thale cress): AT1G31870
Rattus norvegicus (rat): Bud13
Danio rerio (zebrafish): bud13
Schizosaccharomyces pombe (fission yeast): cwf26
Oryza sativa japonica (Japanese rice): 4344809

[References]
Dziembowski A et al. Proteomic analysis identifies a new complex required for nuclear pre-mRNA retention and splicing. EMBO J 23:4847-56 (2004) doi:10.1038/sj.emboj.7600482
